Organism: Bos taurus
Type: enzyme
General function: Involved in ATP binding

Associated metabolites
ADP

Protein: STK38L protein (gene STK38L, UniProt A7MB32, BMDBP01190)